# VHL mutation to HIF-2 signaling pathway
KEGG network element N01873, Homo sapiens
Type: Variant

Definition:
(VHL*+RBX1+ELOC+ELOB+CUL2) // EPAS1 == ARNT => (VEGFA,CXCL8,GLUT1,EPO)

Steps:
Step 1: (VHL*+RBX1+ELOC+ELOB+CUL2) has lost its interaction with EPAS1.
Step 2: EPAS1 forms a complex with ARNT.
Step 3: ARNT induces expression of (VEGFA,CXCL8,GLUT1,EPO) (VEGFA, CXCL8, SLC2A1, EPO).

Genes:
  VHL; von Hippel-Lindau tumor suppressor (GeneID 7428)
  RBX1; ring-box 1 (GeneID 9978)
  ELOC; elongin C (GeneID 6921)
  ELOB; elongin B (GeneID 6923)
  CUL2; cullin 2 (GeneID 8453)
  EPAS1; endothelial PAS domain protein 1 (GeneID 2034)
  ARNT; aryl hydrocarbon receptor nuclear translocator (GeneID 405)
  VEGFA; vascular endothelial growth factor A (GeneID 7422)
  CXCL8; C-X-C motif chemokine ligand 8 (GeneID 3576)
  SLC2A1; solute carrier family 2 member 1 (GeneID 6513)
  EPO; erythropoietin (GeneID 2056)

Network maps:
  HIF signaling (nt06542)

Pathways:
  Renal cell carcinoma (hsa05211)

Diseases:
  Renal cell carcinoma (H00021)
  von Hippel-Lindau syndrome (H00559)

References:
  Choi WW et al. Belzutifan (MK-6482): Biology and Clinical Development in Solid Tumors. Curr Oncol Rep 25:123-129 (2023) doi:10.1007/s11912-022-01354-5
  Chan KH et al. Belzutifan, HIF-2alpha Inhibitor, and Clear Cell Renal Cell Carcinoma With Somatic Von-Hippel-Lindau Loss-of-Function Mutation. J Investig Med High Impact Case Rep 12:23247096241231641 (2024) doi:10.1177/23247096241231641
